Target: BLK
Organism: Homo sapiens
Identifier: P51451
Protein name: Tyrosine-protein kinase Blk

Regulation collected from pathway and interaction resources:
1. SLA (Src-like-adapter) inhibits BLK [HuRI, NCI-PID, Wang; PMID 10779329, 11074000, 16537894, 1696179, 18193084, 18799748, 2415973, 7477410, 7730365, 9425276, 9742401]
2. S1PR1 (Sphingosine 1-phosphate receptor 1) activates BLK [NCI-PID, Wang; PMID 11230698, 11709084, 11726541, 17349748]
3. CSK (Tyrosine-protein kinase CSK) inhibits BLK [NCI-PID, Wang; PMID 11489946, 14967142, 16537894]
4. BCR (Breakpoint cluster region protein) acts on BLK [HPRD, PhosphoPoint; PMID 8756631]
5. CSNK1A1 (Casein kinase I isoform alpha) acts on BLK [Kinexus; PMID 9636152]
6. GNAI2 (Guanine nucleotide-binding protein G(i) subunit alpha-2) activates BLK [NCI-PID, Wang; PMID 11160627]
7. MYC (Myc proto-oncogene protein) inhibits BLK [SPIKE; PMID 17093053]
8. PAX5 (Paired box protein Pax-5) activates BLK [SPIKE; PMID 10455134]
9. PTPN13 (Tyrosine-protein phosphatase non-receptor type 13) activates BLK [NCI-PID, Wang; PMID 11983165]
10. RUNX1 (Runt-related transcription factor 1) activates BLK [SPIKE; PMID 10455134]
11. Signalling regulators without a cited paper, each activates BLK: CRIPTO, EFNB1, EPHB1, EPHB2, GNB1, GNG2, GPC1, PDGFB, PDGFD, PDGFRB [Wang]; PTK2B [NCI-PID, Wang]
12. Signalling regulators without a cited paper, each inhibits BLK: GNAI1, GNAI3, GNAO1, GNAZ, RGS1 [Wang]
13. PAX5 (Paired box protein Pax-5) activates (majority of sources) or inhibits BLK [ARACNe-GTEx, ExTRI, Pavlidis2021, ReMap, TRRUST, DoRothEA confidence A; PMID 10455134, 10553071, 14594818, 18697940, 8195169, 8759736, 9660839]
14. ELF2 (ETS-related transcription factor Elf-2) induces transcription of BLK [ExTRI, NTNU.Curated; PMID 14970218, 8756667]
15. RUNX1 (Runt-related transcription factor 1) induces transcription of BLK [ExTRI, NTNU.Curated, Pavlidis2021; PMID 10455134, 14970218]
16. APEX1 (DNA repair nuclease/redox regulator APEX1) induces transcription of BLK [ExTRI, Pavlidis2021; PMID 14594818]
17. AR (Androgen receptor) regulates transcription of BLK [HTRIdb; PMID 20610535]
18. MYC (Myc proto-oncogene protein) induces transcription of BLK [DoRothEA-A, HTRI, HTRIdb, RegNetwork, TRED, DoRothEA confidence A; PMID 12695333]
19. NFKB1 (Nuclear factor NF-kappa-B p105 subunit) induces transcription of BLK [ENCODE-proximal, ExTRI, TFactS; PMID 9660839]
20. NFKB1 complex induces transcription of BLK [ExTRI, TFactS; PMID 9660839]
21. NFKB1+NFKB2 complex induces transcription of BLK [ExTRI, TFactS; PMID 9660839]
22. NFKB1+REL complex induces transcription of BLK [ExTRI, TFactS; PMID 9660839]
23. NFKB1+RELA complex induces transcription of BLK [ExTRI, TFactS; PMID 9660839]
24. NFKB1+RELB complex induces transcription of BLK [ExTRI, TFactS; PMID 9660839]
25. NFKB2 complex induces transcription of BLK [ExTRI, TFactS; PMID 9660839]
26. NFKB2+REL complex induces transcription of BLK [ExTRI, TFactS; PMID 9660839]
27. NFKB2+RELA complex induces transcription of BLK [ExTRI, TFactS; PMID 9660839]
28. NFKB2+RELB complex induces transcription of BLK [ExTRI, TFactS; PMID 9660839]
29. REL complex induces transcription of BLK [ExTRI, TFactS; PMID 9660839]
30. RELA complex induces transcription of BLK [ExTRI, TFactS; PMID 9660839]
31. RELA+RELB complex induces transcription of BLK [ExTRI, TFactS; PMID 9660839]
32. RELB complex induces transcription of BLK [ExTRI, TFactS; PMID 9660839]
33. REL+RELA complex induces transcription of BLK [ExTRI, TFactS; PMID 9660839]
34. REL+RELB complex induces transcription of BLK [ExTRI, TFactS; PMID 9660839]
35. Small molecules without a cited paper, each acts on BLK: 123631, 176870, 216239, 24821094, 25141092, 3062316 [CancerDrugsDB]
36. Phosphorylation at Tyr501 by CSNK1A1 [KEA; PMID 9636152]
37. Binding partners, no direction known: CCDC33 [HuRI, InnateDB; PMID 25416956]; EFS [HuRI, InnateDB, IntAct; PMID 25416956, 29892012, 31515488]; HSP90AB1 [HINT, IntAct; PMID 32707033, 22939624]

Intercellular roles and location: intracellular, plasma membrane, receptor
NetPath pathways: B cell receptor (BCR)